MNXR119653: perillyl-alcohol dehydrogenase

Reaction: NADH (MNXM10) + (4R)-perillyl aldehyde (MNXM147635) + H(+) (MNXM1) = (4R)-perillyl alcohol (MNXM115390) + NAD(+) (MNXM8)
Mass and charge balanced.
Compounds:
- NADH (MNXM10; chebi:57945), C21H27N7O14P2, charge -2, SMILES NC(=O)C1=CN([C@@H]2O[C@H](COP(=O)([O-])OP(=O)([O-])OC[C@H]3O[C@@H](N4C=NC5=C4N=CN=C5N)[C@H](O)[C@@H]3O)[C@@H](O)[C@H]2O)C=CC1
- (4R)-perillyl aldehyde (MNXM147635; metacycM:CPD-17083), C10H14O, charge 0, SMILES C=C(C)[C@H]1CC=C(C=O)CC1
- H(+) (MNXM1; mnx:PROTON), H, charge 1, SMILES [H+]
- (4R)-perillyl alcohol (MNXM115390; chebi:145806), C10H16O, charge 0, SMILES C=C(C)[C@H]1CC=C(CO)CC1
- NAD(+) (MNXM8; chebi:57540), C21H26N7O14P2, charge -1, SMILES NC(=O)C1=CC=C[N+]([C@@H]2O[C@H](COP(=O)([O-])OP(=O)([O-])OC[C@H]3O[C@@H](N4C=NC5=C4N=CN=C5N)[C@H](O)[C@@H]3O)[C@@H](O)[C@H]2O)=C1
EC numbers: 1.1.1.144 (perillyl-alcohol dehydrogenase)

The same reaction in each source database:
- MetaCyc RXN-15824: (R)-perillyl alcohol + NAD+ => (4R)-perillyl aldehyde + NADH + H+
- ModelSEED rxn40597: NAD + (+)-perillyl alcohol = NADH + H+ + (+)-perillyl aldehyde
